MNXR174860: ATP phosphohydrolase (disaccharide-importing)

Reaction: neo-lambda-carrahexaose (MNXM12438) [side 1] + H(+) (MNXM1) [side 1] + ADP (MNXM40333) [side 1] + phosphate (MNXM9) [side 1] = neo-lambda-carrahexaose (MNXM12438) [side 2] + ATP (MNXM3) [side 1] + H2O (WATER) [side 1]
Mass and charge balanced. Transport between compartments.
Compounds:
- neo-lambda-carrahexaose (MNXM12438; metacycM:CPD-13452), C36H53O58S9, charge -9, SMILES O=S(=O)([O-])OC[C@H]1O[C@H](O[C@H]2[C@@H](O)[C@@H](CO)O[C@@H](O[C@@H]3[C@H](O)[C@@H](OS(=O)(=O)[O-])[C@@H](O[C@H]4[C@@H](O)[C@@H](CO)O[C@@H](O[C@@H]5[C@H](O)[C@@H](OS(=O)(=O)[O-])[C@@H](O[C@H]6[C@@H](O)[C@@H](CO)OC(O)[C@@H]6OS(=O)(=O)[O-])O[C@@H]5COS(=O)(=O)[O-])[C@@H]4OS(=O)(=O)[O-])O[C@@H]3COS(=O)(=O)[O-])[C@@H]2OS(=O)(=O)[O-])[C@H](OS(=O)(=O)[O-])[C@@H](O)[C@H]1O
- H(+) (MNXM1; mnx:PROTON), H, charge 1, SMILES [H+]
- ADP (MNXM40333; chebi:456216), C10H12N5O10P2, charge -3, SMILES NC1=NC=NC2=C1N=CN2[C@@H]1O[C@H](COP(=O)([O-])OP(=O)([O-])[O-])[C@@H](O)[C@H]1O
- phosphate (MNXM9; chebi:43474), HO4P, charge -2, SMILES [H]OP(=O)([O-])[O-]
- ATP (MNXM3; chebi:30616), C10H12N5O13P3, charge -4, SMILES NC1=NC=NC2=C1N=CN2[C@@H]1O[C@H](COP(=O)([O-])OP(=O)([O-])OP(=O)([O-])[O-])[C@@H](O)[C@H]1O
- H2O (WATER; mnx:WATER), H2O, charge 0, SMILES [H]O[H]
EC numbers: 3.6.3.18 (Transferred entry: 7.5.2.2)

The same reaction in each source database:
- ModelSEED rxn18541 (ATP phosphohydrolase (disaccharide-importing); 3.6.3.18-RXN.ce.metaexp.CPD-13452_CPD-13452; oligosaccharide-transporting ATPase): H2O [inside] + ATP [inside] + neo-lambda-carrahexaose [outside] = ADP [inside] + Phosphate [inside] + H+ [inside] + neo-lambda-carrahexaose [inside]
